Curated chemical-gene interactions, Comparative Toxicogenomics Database
Organism: Homo sapiens

The compound results in decreased expression of mRNA:
- CYP17A1 (PMID 31100596)

The compound results in increased expression of mRNA:
- CYP19A1 (PMID 31100596)

The compound results in decreased activity of protein:
- UGT1A9 (PMID 14744740)

Interactions in context:
- CEACAM3 gene SNP affects the susceptibility to the compound (PMID 25622337)
- FAM83B gene SNP affects the susceptibility to the compound (PMID 25622337)
- NPAS3 gene SNP affects the susceptibility to the compound (PMID 25622337)
- TMEM132D gene SNP affects the susceptibility to the compound (PMID 25622337)

Effects on cell and tissue processes:
- the compound results in increased negative regulation of testosterone secretion, in Adrenal Cortex, Cell Line, Tumor (PMID 31100596)

Compound: 1-Naphthylamine (MeSH D015057)
